# CitT regulon

Organism: Bacillus halodurans C-125
Source: RegPrecise 3
Regulator type: Transcription factor
Regulation mode: activator
Size: 1 genes in 1 operons
Method: comparative genomics reconstruction; positions are relative to the first gene's start codon

Regulated operons:
Operon citM
  Site: TGAACAAAATAAACAAAA at -163 (score 4.7)
  citM (BH0745): Mg(2+) Citrate transporter (TC 2.A.11.1.1)

Biological process: Citrate utilization
Effector: Citrate
Regulator family: CitB
Regulator locus tag: BH3838
Regulog: CitT - Bacillales
